Schematic of putative pathway of sodium channel contribution to intracellular Ca2+ levels and downstream pathways
Sodium channels in astroglia and microglia. Laura W. Pappalardo, et al. Glia. ;64(10):1628-1645. PMC5730353, F8

Schematic of putative pathway of sodium channel contribution to intracellular Ca2+ levels and downstream pathways. Depolarization of glial membrane leads to activation of voltage-gated sodium channels (Nav) allowing influx of Na+. Increased [Na+]i induces reverse operation of the sodium-calcium exchanger (NCX), contributing to the level of [Ca2+]i. Ca2+signaling initiates downstream effects on cellular functions. Blockade of sodium channels with tetrodotoxin (TTX) and reverse operation of NCX with KB-R7943 attenuates [Ca2+]i levels. [Modified from ].
